Lysine metabolism in Haemonchus contortus
Subsystem of Haecon_GEMv05, a genome-scale metabolic model of Haemonchus contortus. It holds 38 reactions and 26 genes.

- AKG + H+ + lysine + NADPH -> H2O + NADP+ + saccharopine in the mitochondria. N6-(L-1,3-Dicarboxypropyl)-L-lysine:NADP+ oxidoreductase (L-lysine-forming) (EC 1.5.1.8), encoded by V3C99_008023.
- H2O + NAD+ + saccharopine -> 2-aminoadipate 6-semialdehyde + glutamate + H+ + NADH in the mitochondria. N6-(L-1,3-Dicarboxypropyl)-L-lysine:NAD+ oxidoreductase (EC 1.5.1.9), encoded by V3C99_008023 or V3C99_016537. PMID 235294, 4774398.
- 2-aminoadipate 6-semialdehyde + H2O + NAD+ -> 2 H+ + L-2-aminoadipate + NADH in the mitochondria. L-2-aminoadipate-6-semialdehyde:NAD+ 6-oxidoreductase (EC 1.2.1.31), encoded by V3C99_001712.
- H2O + NADP+ + saccharopine -> 2-aminoadipate 6-semialdehyde + glutamate + H+ + NADPH in the mitochondria. N6-(L-1,3-Dicarboxypropyl)-L-lysine:NADP+ oxidoreductase (EC 1.5.1.10), encoded by V3C99_008023. PMID 2117549.
- 1-piperideine-6-carboxylate + H+ + H2O <-> 2-aminoadipate 6-semialdehyde in the cytosol. (S)-2-amino-6-oxohexanoate hydro-lyase (spontaneous) (EC 1.14.17.1), no gene assigned. PMID 3443096, 7759508, 9763470.
- 2-aminoadipate 6-semialdehyde + H2O + NAD+ -> 2 H+ + L-2-aminoadipate + NADH in the cytosol. L-2-aminoadipate-6-semialdehyde:NAD+ 6-oxidoreductase (EC 1.2.1.31), encoded by V3C99_001712. PMID 2160277.
- 4-trimethylammoniobutanal + H2O + NAD+ -> gamma-butyrobetaine + 2 H+ + NADH in the cytosol. 4-Trimethylammoniobutanal:NAD+ 1-oxidoreductase (EC 1.2.1.47), encoded by V3C99_001141.
- AKG + gamma-butyrobetaine + O2 -> CO2 + L-carnitine + succinate in the cytosol. 4-Trimethylammoniobutanoate,2-oxoglutarate:oxygen oxidoreductase (3-hydroxylating) (EC 1.4.11.1), encoded by V3C99_013411.
- FAD + H2O + lysine -> 6-amino-2-oxohexanoate + FADH2 + H+ + NH3 in the peroxisome. L-lysine:oxygen 2-oxidoreductase (deaminating), no gene assigned.
- 6-amino-2-oxohexanoate -> delta1-piperideine-2-carboxylate + H2O in the peroxisome. MAR08018, no gene assigned.
- delta1-piperideine-2-carboxylate + H+ + NADH -> L-pipecolate + NAD+ in the peroxisome. L-pipecolate:NAD+ 2-oxidoreductase, no gene assigned.
- FAD + L-pipecolate -> 1-piperideine-6-carboxylate + FADH2 + H+ in the peroxisome. L-Pipecolate:oxygen 1,6-oxidoreductase (EC 1.5.3.1, 1.5.3.7), encoded by V3C99_017320.
- [protein]-L-lysine + SAM -> H+ + histone-N6-methyl-L-lysine + SAH in the nucleus. MAR08025 (EC 2.1.1.43), encoded by V3C99_000621 or V3C99_001092 or V3C99_001242 or V3C99_001526 or V3C99_003394 or V3C99_010180 or V3C99_013254 or V3C99_014755.
- H+ + histone-N6-methyl-L-lysine + SAH <-> histone-L-lysine + SAM in the nucleus. S-Adenosyl-L-methionine:histone-L-lysine N6-methyltransferase (EC 2.1.1.43), encoded by V3C99_000621 or V3C99_001092 or V3C99_001242 or V3C99_001526 or V3C99_003394 or V3C99_010180 or V3C99_013254 or V3C99_014755 or V3C99_017568.
- histone-N6-methyl-L-lysine + SAM -> [protein]-N6,N6-dimethyl-L-lysine + H+ + SAH in the nucleus. MAR08026 (EC 2.1.1.43), encoded by V3C99_000621 or V3C99_001092 or V3C99_001242 or V3C99_001526 or V3C99_003394 or V3C99_010180 or V3C99_013254 or V3C99_014755.
- [protein]-N6,N6-dimethyl-L-lysine + SAM -> [protein]-N6,N6,N6-trimethyl-L-lysine + H+ + SAH in the nucleus. S-adenosyl-L-methionine:cytochrome-c-L-lysine N6-methyltransferase (EC 2.1.1.43), encoded by V3C99_000621 or V3C99_001092 or V3C99_001242 or V3C99_001526 or V3C99_003394 or V3C99_010180 or V3C99_013254 or V3C99_014755.
- [protein]-N6,N6,N6-trimethyl-L-lysine + H2O -> H+ + N6,N6,N6-trimethyl-L-lysine + [protein] in the endoplasmic reticulum. MAR08029 (EC 3.4.21.89, 3.4.-.-), encoded by V3C99_001033 and V3C99_004495 and V3C99_006058 and V3C99_013849.
- 2-oxoadipate + H+ + NADH <-> NAD+ + 2-Hydroxyadipic Acid in the cytosol. Hydroxylation of 2-Oxoadipate (EC 1.1.1.172), no gene assigned. PMID 21962087.
- H2O + Acetyl-L-Lysine <-> acetate + lysine in the cytosol. Hydrolysis of Acetyl-Lysine (EC 3.5.1.17), no gene assigned. PMID 21962087.
- [protein] + lysine -> [protein]-L-lysine + H2O in the cytosol. MAR06974, no gene assigned.
- [protein]-L-lysine + SAM -> [protein]-N6-methyl-L-lysine + H+ + SAH in the cytosol. MAR06975 (EC 2.1.1.43), encoded by V3C99_000621 or V3C99_001092 or V3C99_001242 or V3C99_001526 or V3C99_003394 or V3C99_010180 or V3C99_013254 or V3C99_014755 or V3C99_017568.
- [protein]-N6-methyl-L-lysine + SAM -> [protein]-N6,N6-dimethyl-L-lysine + H+ + SAH in the cytosol. S-adenosyl-L-methionine:cytochrome-c-L-lysine N6-methyltransferase (EC 2.1.1.43), encoded by V3C99_000621 or V3C99_001092 or V3C99_001242 or V3C99_001526 or V3C99_003394 or V3C99_010180 or V3C99_013254 or V3C99_014755 or V3C99_017568.
- [protein]-N6,N6-dimethyl-L-lysine + SAM -> [protein]-N6,N6,N6-trimethyl-L-lysine + H+ + SAH in the cytosol. S-adenosyl-L-methionine:cytochrome-c-L-lysine N6-methyltransferase (EC 2.1.1.43), encoded by V3C99_000621 or V3C99_001092 or V3C99_001242 or V3C99_001526 or V3C99_003394 or V3C99_010180 or V3C99_013254 or V3C99_014755 or V3C99_017568.
- [protein]-N6,N6,N6-trimethyl-L-lysine + H2O -> [protein] + H+ + N6,N6,N6-trimethyl-L-lysine in the cytosol. MAR06978 (EC 3.4.21.89, 3.4.-.-), encoded by V3C99_001033 and V3C99_004495 and V3C99_006058 and V3C99_013849.
- AKG + N6,N6,N6-trimethyl-L-lysine + O2 -> 3-hydroxy-N6,N6,N6-trimethyl-L-lysine + CO2 + succinate in the cytosol. N6,N6,N6-Trimethyl-L-lysine,2-oxoglutarate:oxygen oxidoreductase (3-hydroxylating) (EC 1.14.11.8), encoded by V3C99_013470.
- [protein]-L-lysine + AKG + O2 -> CO2 + procollagen-5-hydroxy-L-lysine + succinate in the cytosol. [procollagen]-L-lysine,2-oxoglutarate:oxygen oxidoreductase (5-hydroxylating) (EC 1.14.11.4), encoded by V3C99_013298.
- procollagen-5-hydroxy-L-lysine + UDP-galactose -> 5-(D-galactosyloxy)-L-lysine-procollagen + H+ + UDP in the cytosol. UDP-alpha-D-galactose:procollagen-5-hydroxy-L-lysine D-galactosyltransferase (EC 2.4.1.50), encoded by V3C99_013298.
- 5-(D-galactosyloxy)-L-lysine-procollagen + UDP-glucose -> 1,2-D-glucosyl-5-D-(galactosyloxy)-L-lysine-procollagen + H+ + UDP in the cytosol. UDPglucose:5-(D-galactosyloxy)-L-lysine-procollagen D-glucosyltransferase (EC 2.4.1.66), encoded by V3C99_013298.
- carbamoyl-phosphate + lysine <-> H+ + Pi + Homocitrulline in the cytosol. Formation of Homocitrulline (EC 2.1.3.8), no gene assigned. PMID 21962087.
- acetyl-CoA + lysine -> CoA + H+ + Acetyl-L-Lysine in the mitochondria. Acetylation of Lysine, no gene assigned. PMID 21962087.
- lipoamide + 2-(4-carboxy-1-hydroxybutyl)thiamine diphosphate -> S-glutaryldihydrolipoamide + thiamin-PP in the mitochondria. 2-Oxoadipate:lipoamde 2-oxidoreductase(decarboxylating and acceptor-succinylating) (EC 1.2.4.2), encoded by (V3C99_014716 and V3C99_015252) or ((V3C99_010277 or V3C99_010278) and V3C99_014716). PMID 28757203, 32160276.
- CoA + S-glutaryldihydrolipoamide -> dihydrolipoamide + glutaryl-CoA in the mitochondria. Glutaryl-CoA:dihydrolipoamide S-succinyltransferase (EC 2.3.1.61), encoded by V3C99_014716. PMID 9620315, 28757203, 32160276.
- FAD + glutaryl-CoA -> FADH2 + Trans-Delta-2-Glutaryl Coenzyme A in the mitochondria. Acyl Coenzyme A Dehydrogenase for Glutaryl Coenzyme A, Forming Trans-Delta-2-Glutaryl Coenzyme A, no gene assigned. PMID 16573641, 18348873, 16111821. https://www.springer.com/gp/book/9789400957800
- H2O + Trans-Delta-2-Glutaryl Coenzyme A -> 3-Hydroxy-Glutaryl Coenzyme A in the mitochondria. Acyl Coenzyme A Dehydrogenase for Glutaryl Coenzyme A, Forming 3-Hydroxy-Glutaryl Coenzyme A, encoded by V3C99_008624. PMID 16573641, 18348873, 16111821. https://www.springer.com/gp/book/9789400957800
- H2O + 3-Hydroxy-Glutaryl Coenzyme A -> CoA + H+ + 3-Hydroxy-Glutarate in the mitochondria. Formation of 3-Hydroxy-Glutarate, no gene assigned. PMID 16573641, 18348873, 16111821. https://www.springer.com/gp/book/9789400957800
- FAD + glutaryl-CoA -> FADH2 + Glutaconyl Coenzyme A in the mitochondria. Formation of Glutaconyl Coenzyme A, no gene assigned. PMID 16573641, 18348873, 16111821, 15922108. https://www.springer.com/gp/book/9789400957800
- H2O + Glutaconyl Coenzyme A -> CoA + H+ + Glutaconate in the mitochondria. Formation of Glutaconic Acid, no gene assigned. PMID 16573641, 18348873, 16111821, 15922108. https://www.springer.com/gp/book/9789400957800
- 2-oxoadipate + H+ + thiamin-PP -> CO2 + 2-(4-carboxy-1-hydroxybutyl)thiamine diphosphate in the mitochondria. MAR20173 (EC 1.2.4.-), encoded by V3C99_010277 or V3C99_010278 or V3C99_015252. PMID 29752936.

Genes: V3C99_000621, V3C99_001092, V3C99_001242, V3C99_001526, V3C99_003394, V3C99_010180, V3C99_013254, V3C99_014755, V3C99_017568, V3C99_008023, V3C99_014716, V3C99_015252, V3C99_010277, V3C99_010278, V3C99_016537, V3C99_001712, V3C99_001033, V3C99_004495, V3C99_006058, V3C99_013849, V3C99_013470, V3C99_001141, V3C99_013411, V3C99_013298, V3C99_017320, V3C99_008624